FBXW8: innate immunity interactions
Curated in InnateDB. Organism: Homo sapiens.

CUL7 interacts with FBXW8 (physical association). anti tag coimmunoprecipitation, epithelial cell, cervical cancer cell line, PMID 12904573; affinity chromatography technology, PMID 16142236; affinity chromatography technology, PMID 17205132; affinity chromatography technology, PMID 21572988; affinity chromatography technology, PMID 21946088; affinity chromatography technology, PMID 12481031; affinity chromatography technology, PMID 17332328; affinity chromatography technology, PMID 17998335; affinity chromatography technology, PMID 23029530; affinity chromatography technology, PMID 23045529; anti tag coimmunoprecipitation, PMID 21572988